L-valine biosynthesis in Paraburkholderia xenovorans (strain LB400)

Class: Amino-acid biosynthesis

Sub-pathway: L-valine from pyruvate
Step 2 of 4: Ketol-acid reductoisomerase (NADP(+)), gene ilvC (Bxeno_A1215), UniProt Q142I6, EC 1.1.1.86
  (2R)-2,3-dihydroxy-3-methylbutanoate + NADP(+) = (2S)-2-acetolactate + NADPH + H(+) [RHEA:22068]
  (2R,3R)-2,3-dihydroxy-3-methylpentanoate + NADP(+) = (S)-2-ethyl-2-hydroxy-3-oxobutanoate + NADPH + H(+) [RHEA:13493]
  Cofactors: Mg(2+)
  Function: Involved in the biosynthesis of branched-chain amino acids (BCAA). Catalyzes an alkyl-migration followed by a ketol-acid reduction of (S)-2-acetolactate (S2AL) to yield (R)-2,3-dihydroxy-isovalerate. In the isomerase reaction, S2AL is rearranged via a Mg-dependent methyl migration to produce 3-hydroxy-3-methyl-2-ketobutyrate (HMKB). In the reductase reaction, this 2-ketoacid undergoes a metal-dependent reduction by NADPH to yield (R)-2,3-dihydroxy-isovalerate.
  Evidence for the pathway: by sequence model
